Pathway figure: Cellular response pathways of RPE cells upon AGE stimulation
Paper: Parainflammation associated with advanced glycation endproduct stimulation of RPE in vitro: Implications for age-related degenerative diseases of the eye. Tony Lin, et al. Cytokine. ;62(3):369-381. PMC3947380, F8
Automatic matches of the figure's words to Homo sapiens gene names (unchecked): STAT5B, NFKB1, CXCL11, CSF2, STAT1, VEGFB, AGER, RSAD2, IFIH1, STAT2, PGF, VEGFC, VEGFA, STAT5A, VEGFD, STAT4, STAT3, STAT6

Caption: Potential cellular response pathways of RPE cells upon AGE stimulation. The two main signaling pathways suggested by our data are the NF-κB pathway and the JAK-STAT pathway. Extracellular receptors that bind AGE known to be present on RPE cells include toll-like receptors (TLRs), receptors for advanced glycation endproducts (RAGEs), and advanced glycation endproducts receptors (AGERs). RAGEs and TLRs are mainly responsible for inflammatory processes within the cell and AGERs are important inhibitors of these signals. Supernatant data that support the two pathways are shown in purple retangles. mRNA data that support the pathways are shown in orange ovals. Studies from the literature that support the pathways shown include: 1, Vlassara and Striker []; 2, Chen et al. []; 3, Yang et al. []; 4, Kim et al. []; 5, Oeckinghaus et al. []; 6, Kato et al. [].
